MNXR101455: Monoethylglycinexylidide transport (extracellular)

Reaction: monoethylglycinexylidide [side 1] = monoethylglycinexylidide [side 2]
Mass and charge balanced. Transport between compartments.

The same reaction in each source database:
- BiGG MEGLYXYLt (Monoethylglycinexylidide transport (extracellular)): Monoethylglycinexylidide [cytosol] = Monoethylglycinexylidide [extracellular]
- ModelSEED rxn34426 (monoethylglycinexylidide transport (extracellular); R_MEGLYXYLt; monoethylglycinexylidide transport): Monoethylglycinexylidide [outside] = Monoethylglycinexylidide [inside]
